Stac3 (MGI:MGI:3606571)
Organism: Mus musculus
Type: Gene Ontology causal activity model

Annotated activities:
- Stac3 acts causally upstream of or within skeletal muscle fiber development (occurs in extensor digitorum longus) [mutant phenotype: PMID 23626854]